EIF3J (Homo sapiens): relations recorded in Comparative Toxicogenomics Database
Gene-to-gene relations here were derived automatically, often by joining two papers through a shared chemical. They need not mean that one gene acts on the other.

EIF3J has its expression controlled by NAT10 [PMID 35877022].
EIF3J is affected by 17beta-estradiol [PMID 31614463]; 2,3,7,8-tetrachlorodibenzodioxine [PMID 20106945, 21632981]; FR900359 [PMID 37730182]; Lactic Acid [PMID 30851411]; N(alpha)-methyl-L-tryptophan [PMID 31054353]; Resveratrol [PMID 23557933]; aflatoxin M1 [PMID 30928695]; all-trans-retinoic acid [PMID 33167477]; benzo[a]pyrene [PMID 27901495]; bisphenol A [PMID 29275510, 30903817]; caffeine [PMID 35688186]; cisplatin [PMID 27392435]; clozapine [PMID 34122009]; copper(II) sulfate [PMID 19549813]; cyclosporin A [PMID 20106945, 25562108, 27989131]; hydrogen peroxide [PMID 20044591]; ivermectin [PMID 32959892]; menadione [PMID 20044591]; perfluorohexanesulfonic acid [PMID 25812627]; perfluorooctane-1-sulfonic acid [PMID 25812627, 37528559]; perfluorooctanoic acid [PMID 25812627, 26879310]; phenobarbital [PMID 19159669]; piroxicam [PMID 21858171]; ribonucleotide; sodium arsenite [PMID 30528433].
EIF3J is affected by temozolomide [PMID 31758290]; valproic acid [PMID 17963808, 23179753, 25979313].